Organism: Homo sapiens

Steps:

Step 1. APEX1 mediates endonucleolytic cleavage at the 5' side of the AP site
APEX1 (APE1, HAP1), a DNA apurinic/apyrimidinic (AP) site DNA lyase, cleaves the DNA strand sugar-phosphate backbone 5' to the AP site generated by DNA glycosylases or that forms by spontaneous loss of a base, producing a DNA strand with a 3'-terminal unsaturated sugar and a DNA strand with a terminal abasic 5'-deoxyribosephosphate (5'-dRP) as cleavage products (Wilson et al. 1995, Bennett et al. 1997, Masuda et al. 1998, Parikh et al. 1998).
Inputs: APEX1:AP-dsDNA
Outputs: APEX1:SSB(AP->5'-dRP)-dsDNA
Location: nucleoplasm
Catalyst: APEX1:AP-dsDNA, DNA endonuclease activity (active unit: APEX1)
Where:
  APEX1:AP-dsDNA = complex of AP-dsDNA, APEX1
  APEX1:SSB(AP->5'-dRP)-dsDNA = complex of APEX1, SSB(AP->5'-dRP)-dsDNA
Evidence (PubMed): 9207062, 9804798, 9724657, 7608159
Follows, from another pathway: Displacement of UNG glycosylase by APEX1 at the AP site; Displacement of TDG glycosylase by APEX1 at the AP site; Displacement of SMUG1 glycosylase by APEX1 at the AP site; Displacement of NTHL1 glycosylase by APEX1 at the AP site; Displacement of MBD4 glycosylase by APEX1 at the AP site; Displacement of OGG1 glycosylase by APEX1 at the AP site; Displacement of MUTYH glycosylase by APEX1 at the AP site; Displacement of MPG glycosylase by APEX1 at the AP site
Leads on, in another pathway, to: Oxidative damage to the AP site; Recruitment of POLB to the AP site

Genes (sub-pathways included) (38): ADPRS, APEX1, FEN1, LIG1, LIG3, MBD4, MPG, MUTYH, NEIL1, NEIL2, NTHL1, OGG1, PARG, PARP1, PARP2, PCNA, PNKP, POLB, POLD1, POLD2, POLD3, POLD4, POLE, POLE2, POLE3, POLE4, RFC1, RFC2, RFC3, RFC4, RFC5, RPA1, RPA2, RPA3, SMUG1, TDG, UNG, XRCC1

Pathway: Resolution of Abasic Sites (AP sites)
Reactome R-HSA-73933; GO: base-excision repair, gap-filling (GO:0006287)

Part of: Base Excision Repair
Contains the pathways:
- Displacement of DNA glycosylase by APEX1
- Resolution of AP sites via the multiple-nucleotide patch replacement pathway
- Resolution of AP sites via the single-nucleotide replacement pathway
- APEX1-Independent Resolution of AP Sites via the Single Nucleotide Replacement Pathway

Resolution of AP sites can occur through the single nucleotide replacement pathway or through the multiple nucleotide patch replacement pathway, also known as the long-patch base excision repair (BER). Except for the APEX1-independent resolution of AP sites via single nucleotide base excision repair mediated by NEIL1 or NEIL2 (Wiederhold et al. 2004, Das et al. 2006), single nucleotide and multiple-nucleotide patch replacement pathways are both initiated by APEX1-mediated displacement of DNA glycosylases and cleavage of the damaged DNA strand by APEX1 immediately 5' to the AP site (Wilson et al. 1995, Bennett et al. 1997, Masuda et al. 1998). The BER proceeds via the single nucleotide replacement when the AP (apurinic/apyrimidinic) deoxyribose residue at the 5' end of the APEX1-created single strand break (SSB) (5'dRP) can be removed by the 5'-exonuclease activity of DNA polymerase beta (POLB) (Bennett et al. 1997). POLB fills the created single nucleotide gap by adding a nucleotide complementary to the undamaged DNA strand to the 3' end of the SSB. The SSB is subsequently ligated by DNA ligase III (LIG3) which, in complex with XRCC1, is recruited to the BER site by an XRCC1-mediated interaction with POLB (Kubota et al. 1996). BER proceeds via the multiple-nucleotide patch replacement pathway when the AP residue at the 5' end of the APEX1-created SSB undergoes oxidation-related damage (5'ddRP) and cannot be cleaved by POLB (Klungland and Lindahl 1997). Long-patch BER can be completed by POLB-mediated DNA strand displacement synthesis in the presence of PARP1 or PARP2, FEN1 and DNA ligase I (LIG1) (Prasad et al. 2001). When the PCNA-containing replication complex is available, as is the case with cells in S-phase of the cell cycle, DNA strand displacement synthesis is catalyzed by DNA polymerase delta (POLD) or DNA polymerase epsilon (POLE) complexes, in the presence of PCNA, RPA, RFC, APEX1, FEN1 and LIG1 (Klungland and Lindahl 1997, Dianova et al. 2001). It is likely that the 9-1-1 repair complex composed of HUS1, RAD1 and RAD9 interacts with and coordinates components of BER, but the exact mechanism and timing have not been elucidated (Wang et al. 2004, Smirnova et al. 2005, Guan et al. 2007, Balakrishnan et al. 2009).
Evidence (PubMed): 9207062, 9804798, 15556996, 17395641, 15260972, 15871698, 11440997, 9214649, 11601988, 7608159, 8978692, 19329425, 16982218